MNXR108761: reaction in the MetaNetX namespace

Reaction: (2-aminoethyl)phosphonate (MNXM1692) = N-(2-phosphonoethyl)cholamide (MNXM63188)
Not balanced or not checked.
Compounds:
- (2-aminoethyl)phosphonate (MNXM1692; chebi:57418), C2H8NO3P, charge 0, SMILES [NH3+]CCP(=O)([O-])O
- N-(2-phosphonoethyl)cholamide (MNXM63188; chebi:1019), C26H46NO7P, charge 0, SMILES C[C@H](CCC(=O)NCCP(=O)(O)O)[C@H]1CC[C@H]2[C@@H]3[C@H](O)C[C@@H]4C[C@H](O)CC[C@]4(C)[C@H]3C[C@H](O)[C@]12C

The same reaction in each source database:
- KEGG R04252: 2-Aminoethylphosphonate <=> Ciliatocholate
